andrographolide
Danio rerio, Comparative Toxicogenomics Database, MeSH C030419

Effects on cell and tissue processes:
- [[Cadmium co-treated with [Polypropylenes results in increased abundance of Microplastics]] affects metabolic process] which results in increased abundance of andrographolide, in Intestines (PMID 39288879)
- [[Cadmium co-treated with [Polyvinyl Chloride results in increased abundance of Microplastics]] affects metabolic process] which results in increased abundance of andrographolide, in Intestines (PMID 39288879)
